Relations of Homo sapiens MRPL37 in Comparative Toxicogenomics Database, through Pathway Commons
Gene-to-gene relations here were derived automatically, often by joining two papers through a shared chemical. They need not mean that one gene acts on the other.

MRPL37 has its expression controlled by FGF2 [PMID 37664457].
MRPL37 has its state changed by ABCC1 [PMID 12018890, 23052202, 26598702]; AQP7 [PMID 11972053, 32406909]; AQP9 [PMID 11972053, 15336539, 16968895, 19100828, 19341753, 23563754 and 3 more]; AS3MT [PMID 28537708, 32406909]; CSF3 [PMID 22940758, 26598702]; CTSL [PMID 23968587, 32406909]; GSTO1 [PMID 16930657, 32406909]; OGA; PNP [PMID 12928150, 19248796, 32406909]; SLC2A1 [PMID 17064664, 26598702]; SLCO1B1 [PMID 16479312, 32406909].
MRPL37 is affected by Arsenic Trioxide [PMID 26598702]; Bisphenol B [PMID 34186270]; Enterolactone [PMID 19167446]; all-trans-retinoic acid [PMID 33167477]; aristolochic acid A [PMID 33212167]; arsenite(3-) [PMID 32406909]; azoxystrobin [PMID 33512557]; bisphenol F [PMID 34186270]; copper(II) sulfate [PMID 19549813]; coumestrol [PMID 19167446]; diuron [PMID 35967413]; enzyme inhibitor [PMID 23301498]; ivermectin [PMID 32959892]; lipopolysaccharide [PMID 31059760]; paracetamol [PMID 31059760]; ribonucleotide; rotenone [PMID 33512557]; valproic acid [PMID 23179753, 25979313].
MRPL37 is in a complex with G3BP1.